RAD24 (SGD:S000000975)
Organism: Saccharomyces cerevisiae S288C
Type: Gene Ontology causal activity model

Annotated activities:
- RAD24 acts in reciprocal meiotic recombination [PMID 10511543]
- RAD24 acts in DNA damage checkpoint signaling [PMID 9564050]
- RAD24 acts in nucleotide-excision repair [PMID 11267834]
Other statements:
- RAD24 (contributes to DNA clamp loader activity) [PMID 12604797]
- RAD24 (part of Rad17 RFC-like complex) [PMID 10660302]